eutigoside C
Mus musculus, Comparative Toxicogenomics Database, MeSH C505499

Eutigoside C results in decreased expression of protein:
- Il6, Tnf (PMID 16350850)

Eutigoside C results in decreased activity of protein:
- Nos2 (PMID 16350850)
